Ortholog: ATP-dependent RNA helicase DDX20
KEGG ortholog K13131
Symbol: DDX20, GEMIN3
EC: 5.6.2.7

Functional classification
* KEGG Orthology (KO) > Brite Hierarchies > Protein families: genetic information processing > Spliceosome
* Enzymes > 5. Isomerases > 5.6  Isomerases altering macromolecular conformation > 5.6.2  Enzymes altering nucleic acid conformation > 5.6.2.7  DEAD-box RNA helicase
* Spliceosome > Other splicing related proteins > Proteins involved in snRNP biogenesis > SMN complex factors

Genes in model organisms
* Homo sapiens (human): DDX20
* Mus musculus (house mouse): Ddx20
* Drosophila melanogaster (fruit fly): Gem3
* Caenorhabditis elegans (nematode): mel-46
* Rattus norvegicus (rat): Ddx20
* Danio rerio (zebrafish): ddx20

Cross-references
* GO: 0003724

References
* Chari A et al. An assembly chaperone collaborates with the SMN complex to generate spliceosomal SnRNPs. Cell 135:497-509 (2008) PMID:18984161
